AraC family transcriptional regulator, chemosensory pili system protein ChpD
KEGG ortholog K06599
Symbol: chpD

Functional classification:
* KEGG Orthology (KO) > Brite Hierarchies > Protein families: genetic information processing > Transcription factors
* KEGG Orthology (KO) > Brite Hierarchies > Protein families: signaling and cellular processes > Bacterial motility proteins
* Transcription factors > Prokaryotic type > Helix-turn-helix > AraC family
* Bacterial motility proteins > Pilus system > Chemosensory pili system proteins

Genes in model organisms:
* Pseudomonas aeruginosa PAO1: chpD

Cross-references:
* COG: COG2207

References:
* Whitchurch CB et al. Characterization of a complex chemosensory signal transduction system which controls twitching motility in Pseudomonas aeruginosa. Mol Microbiol 52:873-93 (2004) doi:10.1111/j.1365-2958.2004.04026.x
